EC 4.2.2.10: pectin lyase (BRENDA) (part 3 of 5)
Reaction: [6-O-methyl-alpha-D-GalpA]n = [6-O-methyl-alpha-D-GalpA]m + 4-deoxy-6-O-methyl-alpha-D-galact-4-enuronosy-[6-O-methyl-alpha-D-GalpA]n-m-1

kcat:
- influence of the degree of etherification on turnover numer; Penicillium canescens [Sinitsyna 2007]
- 0.83 s-1 for Pectin (pH 6.5, 37°C); Pseudomonas marginalis [Papi 2003]
- 110 s-1 for citrus pectin (at 37°C); Aspergillus terricola [Yadav 2008a]
- 110 s-1 for Pectin (purified enzyme, at 37°C); Aspergillus terricola [Yadav 2008a]
- 20 s-1 for pectin 26% methylated (pH 5.0, 40°C); Aspergillus japonicus [Semenova 2003]
- 52.2 s-1 for Pectin; Aspergillus flavus [Yadav 2008b]
- 66 s-1 for citrus pectin (pH not specified in the publication, temperature not specified in the publication); Aspergillus flavus [Yadav 2014]
- 76 s-1 for Pectin; Penicillium citrinum [Yadav 2009a]
- 77 s-1 for pectin 65% methylated (pH 5.0, 40°C); Aspergillus japonicus [Semenova 2003]
- 83.3 s-1 for citrus pectin (pH 9.0, 37°C); Fusarium lateritium [Yadav 2017]
- 86 s-1 for pectin 89% methylated (pH 5.0, 40°C); Aspergillus japonicus [Semenova 2003]

Specific activity:
- activity at different culture conditions, U/ml; Bacillus sp. (in: Bacteria) [Kashyap 2000]
- development of a viscometric assay method for determination of total endodepolymerase activity of pectinases; Penicillium canescens [Gusakov 2002]
- development of a viscometric assay method for determination of total endodepolymerase activity of pectinases, activity in different preparations at pH 5.0 and pH 8.0; Talaromyces verruculosus [Gusakov 2002]
- the specific activity of pectin lyase using citrus pectin as substrate is 60.891 units/mg, the specific activity of pectin lyase using orange waste as substrate is 38.364 units/mg, the specific activity of pectin lyase using polygalacturonic acid as substrate is 35.86 units/mg, the specific activity of pectin lyase using galacturonic acid as substrate is 63.403 units/mg, one unit of activity is defined as the amount of enzyme causing a rise in 0.010 absorbance units per h; Aspergillus giganteus [Pedrolli 2009]
- 0.316 µmol/min/mg (crude enzyme, in 100 mM sodium phosphate buffer (pH 8.0), at 37°C); Aspergillus flavus [Yadav 2008b]
- 0.38 µmol/min/mg (40°C, pH 8.0); Aspergillus niger [Poturcu 2017]
- 1.5 µmol/min/mg (crude extract); Penicillium citrinum [Yadav 2009a]
- 12.9 µmol/min/mg (after 8.6fold purification); Penicillium citrinum [Yadav 2009a]
- 1433 µmol/min/mg (purified enzyme); Bacillus sp. (in: Bacteria) [Kashyap 2000]
- 148 µmol/min/mg (recombinant enzyme in Escherichia coli cell supernatant); Pseudomonas marginalis [Papi 2003]
- 1502 µmol/min/mg (purified recombinant enzyme); Pseudomonas marginalis [Papi 2003]
- 175 µmol/min/mg (pH 8.0,temperature not specified in the publication); Bacillus pumilus [Nadaroglu 2010]
- 18.33 µmol/min/mg (after 58.01fold purification, in 100 mM sodium phosphate buffer (pH 8.0), at 37°C); Aspergillus flavus [Yadav 2008b]
- 26.85 µmol/min/mg (pH 5.0, 43°C); Aspergillus niger [Xu 2015]
- 297 µmol/min/mg (pH 10, 60°C); Alkalihalobacillus clausii [Li 2012]
- 3.2 µmol/min/mg (pH 9.0, 37°C); Fusarium lateritium [Yadav 2017]
- 32 µmol/min/mg (purified enzyme, McIlvaine buffer with 0.1 M citrate and 0.2 M phosphate); Aspergillus niger [van Alebeek 2002]
- 377 µmol/min/mg (40°C, pH not specified in the publication); Neurospora crassa [Bibi 2017]
- 4.5 µmol/min/mg (pH 7.0, 37°C); Oidiodendron echinulatum [Yadav 2012]
- 8.9 µmol/min/mg (purified enzyme, acetate buffer 50 mM); Aspergillus niger [van Alebeek 2002]

Function:
- physiological function (identification of 67 pectin lyase genes in Arabidopsis thaliana and comparative genomic analysis addressing phylogeny, chromosomal location, gene structure, functional divergence, selective pressures, expression profiling, and functional networks of the pectin lyase gene family); Arabidopsis thaliana [Cao 2012]
- physiological function (pectin lyase acts on the pectic substances that occur as structural polysaccharides in the middle lamella and primary cell walls of higher plants); Aspergillus niger, Pseudomonas fluorescens, Rhizopus arrhizus, Bacillus sp. (in: Bacteria), Pseudomonas marginalis, Aspergillus flavus, Aspergillus oryzae, Aspergillus sojae, Fusarium oxysporum, Aspergillus japonicus, Penicillium expansum, Colletotrichum lindemuthianum, Penicillium paxilli, Rhizoctonia solani, Penicillium italicum, Aspergillus ficuum, Penicillium viridicatum, Paenibacillus amylolyticus, Cystofilobasidium capitatum, Penicillium canescens, Alternaria mali, Globisporangium splendens, Pectobacterium aroidearum [Yadav 2009b]
- physiological function (retting of Crotolaria juncea sticks by the purified enzyme is accomplished in the absence of EDTA); Fusarium lateritium [Yadav 2017]
- physiological function (the rate of extension of hypocotyls induced by alpha-expansin plus Pel1 is increased by 49% compared to that induced by alpha-expansin alone. With an increase in Pel1 concentration, the synergism between Pel1 and alpha-expansin becomes stronger. High concentrations of Pel1 also cause early breakage of the plant cell wall during the wall extension measurement); Cucumis sativus [Wei 2010]

Expression:
- isolation after fermentation citrus peel waste; Neurospora crassa [Bibi 2017]
- maximum pectin lyase activity is achieved by growth on as major carbon source. Peptone and urea are best nitrogen sources; Bacillus cereus [Kumar 2016]
- up-regulated (expression is induced upon ten days of incubation at pH 5.0 at 25°C in presence of 1.5% pectin. Nitrogen source urea and peptone lead to high production of enzyme); Ilyonectria destructans [Sathiyaraj 2011]
- up-regulated (growth on cell walls induces expression); Colletotrichum lindemuthianum [Lara-Marquez 2011]
- up-regulated (use of sugar beet pulp as carbon source an inducer. Enzyme secretion occurs over the temperature range of 30°C to 45°C, and the optimum temperature is 40°C); Alkalihalobacillus clausii [Li 2012]

Localisation:
- extracellular; Bacillus sp. (in: Bacteria), Curvularia inaequalis, Talaromyces verruculosus, Penicillium canescens, Pectobacterium carotovorum subsp. carotovorum, Cystofilobasidium capitatum, Paenibacillus amylolyticus, Paenibacillus macerans, Aspergillus niger, Leuconostoc citreum, Penicillium viridicatum, Debaryomyces nepalensis, Penicillium oxalicum, Rhizopus arrhizus, Penicillium griseoroseum, Bacillus pumilus [Jong-Chon 1998, Afifi 2002, Gusakov 2002, Nguyen 2002, Nakagawa 2002, Sakiyama 2001, Kemenova 2000, Kashyap 2000, Nakagawa 2005, Yadav 2004, Nakagawa 2004, Silva 2005, Semenova 2006, Gummadi 2006a, Sinitsyna 2007, Yadav 2007, Hamdy 2006, Cardoso 2007, Nadaroglu 2010]
- membrane (PnlH, is exported by the Tat system and targeted to the outer membrane by its uncleaved N-terminal Tat signal anchor); Dickeya dadantii [Coulthurst 2008]

Source tissue:
- extracellular enzyme from the endophytic strain in coffee cherries; Paenibacillus amylolyticus [Sakiyama 2001]
- solid state culture on orange peel waste, substrate induces the enzyme production; Curvularia inaequalis [Afifi 2002]
- solid state fermentation on orange bagasse, sugar cane bagasse, and wheat bran as carbonsources; Thermoascus aurantiacus [Martins 2002]
- strain PPY-1 can grow on pectin and polygalacturonate at temperatures below 5°C; Cystofilobasidium capitatum [Nakagawa 2002]
- temperature-dependent expression; Pectobacterium carotovorum subsp. carotovorum [Nguyen 2002]
- the bacterium is a soil isolate, optimization of culture medium conditions, overview; Bacillus sp. (in: Bacteria) [Kashyap 2000]
- cell culture (in medium containing sodium polypectate or cell walls from Phaseolus vulgaris); Colletotrichum lindemuthianum [Wijesundera 1984]
- culture condition:sucrose-grown cell; Penicillium griseoroseum [Baracat-Pereira 1999]
- culture filtrate; Aspergillus niger, Penicillium sp., Penicillium expansum [Mantovani 2005]
- culture fluid; Alkalihalobacillus clausii, Aspergillus flavus [Li 2012, Yadav 2014]
- culture medium; Wickerhamomyces anomalus, Pichia sp., Kluyveromyces wickerhamii, Sugiyamaella smithiae, Penicillium canescens, Penicillium griseoroseum, Lasiodiplodia theobromae, Penicillium sp. [Geralda da Silva 2005, Sinitsyna 2007, Cardoso 2007, Adejuwon 2007a, Adejuwon 2007b]
- culture medium (chemical and physical parameters affecting the enzyme activity are successfully optimized); Debaryomyces nepalensis [Gummadi 2006a]
- culture medium (highest enzyme production in medium supplemented with pectin); Bacillus sp. (in: Bacteria), Paenibacillus sp. [Soriano 2005]
- culture medium (solid state-fermentation, moisture content between 70% and 80%); Penicillium viridicatum [Silva 2005]
- culture supernatant; Penicillium canescens [Gusakov 2002]
- culture supernatant (lyophilized); Talaromyces verruculosus [Gusakov 2002]
- hypocotyl; Cucumis sativus [Wei 2010]
- leaf (infected of Hevea brasiliensis trees infected with Thanatephorus cucumis); Thanatephorus cucumeris [Jayasinghe 2004]
- mycelium; Penicillium griseoroseum [Baracat-Pereira 1999]
- seedling; Cucumis sativus [Wei 2010]

Post-translational modification:
- glycoprotein; Aspergillus oryzae [Kitamoto 2001]
- glycoprotein (sequence contains one potential N-glycosylation site at position 110); Colletotrichum lindemuthianum [Lara-Marquez 2011]
- glycoprotein (the wild-type enzyme is N-glycosylated); Aspergillus niger [Sanchez-Torres 2003]
- side-chain modification (2.5% sugar content, based on weight. Type I enzyme contains only mannose residues, 4 mol/mol. Type II enzyme can be separated into two species which are different in their ratio of mannose to glucose residues); Aspergillus niger [Van Houdenhoven 1975]

Variants:
- D154A (site-directed mutagenesis, reduced activity compared to the wild-type enzyme); Aspergillus niger [Sanchez-Torres 2003]
- D154E (site-directed mutagenesis, reduced activity compared to the wild-type enzyme); Aspergillus niger [Sanchez-Torres 2003]
- D186N (site-directed mutagenesis, reduced activity and altered pH profile compared to the wild-type enzyme); Aspergillus niger [Sanchez-Torres 2003]
- D186N/D221N (site-directed mutagenesis, reduced activity and altered pH profile compared to the wild-type enzyme); Aspergillus niger [Sanchez-Torres 2003]
- D221N (site-directed mutagenesis, reduced activity and altered pH profile compared to the wild-type enzyme); Aspergillus niger [Sanchez-Torres 2003]
- K239N (site-directed mutagenesis, highly reduced activity compared to the wild-type enzyme); Aspergillus niger [Sanchez-Torres 2003]
- N109A (site-directed mutagenesis, reduced activity compared to the wild-type enzyme); Aspergillus niger [Sanchez-Torres 2003]
- R176A (site-directed mutagenesis, highly reduced activity compared to the wild-type enzyme); Aspergillus niger [Sanchez-Torres 2003]
- R176D (site-directed mutagenesis, highly reduced activity compared to the wild-type enzyme); Aspergillus niger [Sanchez-Torres 2003]
- R176K (site-directed mutagenesis, highly reduced activity compared to the wild-type enzyme); Aspergillus niger [Sanchez-Torres 2003]
- R236A (site-directed mutagenesis, active site residue exchange, completely inactive mutant); Aspergillus niger [Sanchez-Torres 2003]
- R236K (site-directed mutagenesis, active site residue exchange, completely inactive mutant); Aspergillus niger [Sanchez-Torres 2003]

Subunits:
- * 31000, SDS-PAGE; Fusarium lateritium [Yadav 2017]
- enzyme contains 8 subsites, mapping; Aspergillus niger [van Alebeek 2002]
- x * 105000, SDS-PAGE; Penicillium griseoroseum [Cardoso 2007]
- x * 106000, SDS-PAGE; Bacillus sp. (in: Bacteria) [Kashyap 2000]
- x * 23300, SDS-PAGE; Aspergillus niger [Poturcu 2017]
- x * 28000, SDS-PAGE; Pectobacterium carotovorum [Itoh 1982]
- x * 32000, SDS-PAGE; Pseudomonas fluorescens [Schlemmer 1987]
- x * 34000, SDS-PAGE; Pseudomonas marginalis, Penicillium italicum [Nikaidou 1995, Alana 1991]
- x * 35000, SDS-PAGE; Rhizoctonia solani [Bugbee 1990]
- x * 37400, calculated; Colletotrichum lindemuthianum [Lara-Marquez 2011]
- x * 37546, calculated from sequence; Penicillium canescens [Sinitsyna 2007]
- x * 38000, SDS-PAGE; Penicillium canescens [Semenova 2006, Sinitsyna 2007]
- x * 40000, SDS-PAGE; Aspergillus niger [Kester 1994]
- x * 42000, SDS-PAGE; Penicillium sp. 'occitanis' [Hadj Sassi 2017]
- x * 44000, nonglycosylated recombinant enzyme, x * 48000, glycosylated recombinant enzyme; Aspergillus oryzae [Kitamoto 2001]
- x * 45000, SDS-PAGE; Aspergillus niger, Talaromyces purpureogenus [Sanchez-Torres 2003, Perez-Fuentes 2014]
- x * 50000, SDS-PAGE; Aspergillus japonicus, Penicillium oxalicum, Aspergillus flavus [Semenova 2003, Yadav 2007, Yadav 2014]
- monomer; Penicillium italicum [Alana 1991]
- monomer (1 * 34200, SDS-PAGE); Hylocereus polyrhizus [Amid 2014]
- monomer (1 * 35000, SDS-PAGE); Alkalihalobacillus clausii [Li 2012]
- monomer (1 * 42000, SDS-PAGE); Oidiodendron echinulatum [Yadav 2012]
- monomer (1 * 43800-49450, enzyme type II, SDS-PAGE); Aspergillus niger [Van Houdenhoven 1975]
- monomer (1 * 45050-50150, enzyme type I, SDS-PAGE); Aspergillus niger [Van Houdenhoven 1975]
- monomer (x * 52000, SDS-PAGE); Bacillus sp. (in: Bacteria) [Jong-Chon 1998]

Molecular weight:
- 105000 Da (x * 105000, SDS-PAGE); Penicillium griseoroseum [Cardoso 2007]
- 106000 Da (x * 106000, SDS-PAGE); Bacillus sp. (in: Bacteria) [Kashyap 2000]
- 18000 Da (SDS-PAGE); Fusarium oxysporum [Yadav 2009b]
- 18000 Da (gel filtration); Fusarium oxysporum [Guevara 1996]
- 22000 Da (gel filtration); Penicillium italicum [Alana 1991]
- 23000 Da (SDS-PAGE); Globisporangium splendens [Yadav 2009b]
- 23000-23500 Da (enzyme form PL I, gel filtration); Colletotrichum lindemuthianum [Wijesundera 1984]
- 23500-28500 Da (SDS-PAGE); Colletotrichum lindemuthianum [Yadav 2009b]
- 25000 Da (gel filtration); Bacillus pumilus [Nadaroglu 2010]
- 27000-28500 Da (enzyme form PL II, gel filtration); Colletotrichum lindemuthianum [Wijesundera 1984]
- 28000 Da (SDS-PAGE); Pectobacterium aroidearum [Yadav 2009b]
- 28000 Da (x * 28000, SDS-PAGE); Pectobacterium carotovorum [Itoh 1982]
- 28000-32000 Da (gel filtration); Erwinia aroidea [Kamimiya 1974]
- 31000 Da; Rhizopus arrhizus [Hamdy 2006]
- 31000 Da (SDS-PAGE); Penicillium citrinum, Rhizopus arrhizus [Yadav 2009a, Yadav 2009b]
- 31600 Da (SDS-PAGE); Aspergillus ficuum [Yadav 2009b]
- 32000 Da (SDS-PAGE); Pseudomonas fluorescens, Aspergillus sojae [Yadav 2009b]
- 32000 Da (gel filtration); Pseudomonas marginalis, Aspergillus japonicus, Aspergillus sojae [Sone 1988, Ishii 1975, Ishii 1972]
- 32000 Da (x * 32000, SDS-PAGE); Pseudomonas fluorescens [Schlemmer 1987]
- 34000 Da (SDS-PAGE); Aspergillus oryzae, Penicillium italicum [Yadav 2009b]
- 34000 Da (gel filtration); Aspergillus oryzae, Hylocereus polyrhizus [Lim 1983, Amid 2014]
- 34000 Da (x * 34000, SDS-PAGE); Pseudomonas marginalis, Penicillium italicum [Nikaidou 1995, Alana 1991]
- 34200 Da (1 * 34200, SDS-PAGE); Hylocereus polyrhizus [Amid 2014]
- 35000 Da (1 * 35000, SDS-PAGE); Alkalihalobacillus clausii [Li 2012]
- 35000 Da (SDS-PAGE); Aspergillus terricola, Rhizoctonia solani [Yadav 2008a, Yadav 2009b]
- 35000 Da (x * 35000, SDS-PAGE); Rhizoctonia solani [Bugbee 1990]
- 35400-36800 Da (type II enzyme, gel filtration); Aspergillus niger [Van Houdenhoven 1975]
- 35500-37950 Da (type I enzyme, gel filtration); Aspergillus niger [Van Houdenhoven 1975]
- 35880 Da (MALDI-TOF/TOF); Alkalihalobacillus clausii [Li 2012]
- 36500 Da (SDS-PAGE); Penicillium expansum [Yadav 2009b]
- 36500 Da (gel filtration); Penicillium expansum [Silva 1993]
- 37400 Da (x * 37400, calculated); Colletotrichum lindemuthianum [Lara-Marquez 2011]
- 37546 Da (x * 37546, calculated from sequence); Penicillium canescens [Sinitsyna 2007]
- 38000 Da (SDS-PAGE); Aspergillus flavus, Penicillium canescens [Yadav 2008b, Yadav 2009b]
- 38000 Da (x * 38000, SDS-PAGE); Penicillium canescens [Semenova 2006, Sinitsyna 2007]
- 39000 Da (gel filtration); Thanatephorus cucumeris [Jayasinghe 2004]
- 40000 Da (x * 40000, SDS-PAGE); Aspergillus niger [Kester 1994]
- 42000 Da; Cystofilobasidium capitatum [Nakagawa 2005]
- 42000 Da (1 * 42000, SDS-PAGE); Oidiodendron echinulatum [Yadav 2012]
- 42000 Da (SDS-PAGE); Penicillium velutinum, Cystofilobasidium capitatum [Fawzi 2009, Yadav 2009b]
- 44000 Da (x * 44000, nonglycosylated recombinant enzyme, x * 48000, glycosylated recombinant enzyme); Aspergillus oryzae [Kitamoto 2001]
- 45000 Da (x * 45000, SDS-PAGE); Aspergillus niger, Talaromyces purpureogenus [Sanchez-Torres 2003, Perez-Fuentes 2014]
- 47000 Da (PAGE); Oidiodendron echinulatum [Yadav 2012]
- 48000 Da (x * 44000, nonglycosylated recombinant enzyme, x * 48000, glycosylated recombinant enzyme); Aspergillus oryzae [Kitamoto 2001]
- 50000 Da (x * 50000, SDS-PAGE); Aspergillus japonicus, Penicillium oxalicum, Aspergillus flavus [Semenova 2003, Yadav 2007, Yadav 2014]
- 52000 Da (SDS-PAGE); Bacillus sp. (in: Bacteria) [Yadav 2009b]
- 52000 Da (non-denaturing PAGE); Bacillus sp. (in: Bacteria) [Jong-Chon 1998]

References:
[Wijesundera 1984] Wijesundera, R.L.C.; Bailey, J.A.; Byrde, R.J.W. Production of pectin lyase by Colletotrichum lindemuthianum in culture and in infected bean (Phaseolus vulgaris) tissue (1984), J. Gen. Microbiol., 130, 285-290.
[Schlemmer 1987] Schlemmer, A.F.; Ware, C.F.; Keen, N.T. Purification and characterization of a pectin lyase produced by Pseudomonas fluorescens W51 (1987), J. Bacteriol., 169, 4493-4498.
[Sone 1988] Sone, H.; Sugiura, J.; Itoh, Y.; Izaki, K.; Takahshi, H. Production and properties of pectin lyase in Pseudomonas marginalis induced by mitomycin C (1988), Agric. Biol. Chem., 52, 3205-3207.
[Itoh 1982] Itoh, Y.; Sugiura, J.; Izaki, K.; Takahashi, H. Enzymological and immunological properties of pectin lyases from bacteriocinogenic strains of Erwinia carotovora (1982), Agric. Biol. Chem., 46, 199-205.
[Bugbee 1990] Bugbee, W.M. Purification and characteristics of pectin lyase from Rhizoctonia solani (1990), Physiol. Mol. Plant Pathol., 36, 15-25.
[Ishii 1975] Ishii, S.; Yokotsuka, T. Purification and properties of pectin lyase from Aspergillus japonicus (1975), Agric. Biol. Chem., 39, 313-321.
[Kamimiya 1974] Kamimiya, S.; Nishiya, T.; Izaki, K.; Takahashi, H. Purification and properties of a pectin trans-eliminase in Erwinia aroideae formed in the presence of naldixic acid (1974), Agric. Biol. Chem., 38, 1071-1078.
[Ishii 1972] Ishii, S.; Yokotsuka, T. Purification and properties of pectin trans-eliminase from Aspergillus sojae (1972), Agric. Biol. Chem., 36, 146-153.
[Van Houdenhoven 1975] Van Houdenhoven, F.E.A. Studies on pectin lyase (1975), Mededelingen Landbouwhogeschool, Communications Agricultural University, 75-13, 1-100.
[Nikaidou 1995] Nikaidou, N.; Naganuma, T.; Kamio, Y.; Izaki, K. Production, purification, and properties of a pectin lyase from Pseudomonas marginalis N6301 (1995), Biosci. Biotechnol. Biochem., 59, 323-324.
[Silva 1993] Silva, D.O.; Attwood, M.M.; Tempest, D.W. Partial purification and properties of pectin lyase from Penicillium expansum (1993), World J. Microbiol. Biotechnol., 9, 574-578.
[Alana 1991] Alana, A.; Llama, M.J.; Serra, J.L. Purification and some properties of the pectin lyase from Penicillium italicum (1991), FEBS Lett., 280, 335-340.
[Jong-Chon 1998] Jong-Chon, K.; Kim, H.Y.; Choi, Y.J. Production and characterization of acid-stable pectin lyase from Bacillus sp. PN33 (1998), J. Microbiol. Biotechnol., 8, 353-360.
[Guevara 1996] Guevara, M.A.; Gonzalez-Jaen, M.T.; Estevez, P. Pectin lyase from Fusarium oxysporum f. sp. radicis lycopersici: purification and characterization (1996), Prog. Biotechnol., 14, 747-760.
[Kester 1994] Kester, H.C.M.; Visser, J. Purification and characterization of pectin lyase B, a novel pectinolytic enzyme from Aspergillus niger (1994), FEMS Microbiol. Lett., 120, 63-68.
[Lim 1983] Lim, J.Y.; Fujio, Y.; Ueda, S. Purification and characterization of pectinesterase and pectin lyase from Aspergillus oryzae A-3 (1983), J. Appl. Biochem., 5, 91-98.
[Semenova 2003] Semenova, M.V.; Grishutin, S.G.; Gusakov, A.V.; Okunev, O.N.; Sinitsyn, A.P. Isolation and properties of pectinases from the fungus Aspergillus japonicus (2003), Biochemistry (Moscow), 68, 559-569.
[Afifi 2002] Afifi, A.F.; Fawzi, E.M.; Foaad, M.A. Purification and characterization of a pectin lyase produced by Curvularia inaequalis NRRL 13884 on orange peels waste, solid state culture (2002), Ann. Microbiol., 52, 287-297.
[Baracat-Pereira 1999] Baracat-Pereira, M.C.; Coelho, J.L.C.; Minussi, R.C.; Chaves-Alves, V.M.; Brandao, R.L.; Silva, D.O. Cyclic AMP and low molecular weight effector(s) present in yeast extract are involved in pectin lyase production by Penicillium griseoroseum cultured on sucrose (1999), Appl. Biochem. Biotechnol., 76, 129-141.
[Sanchez-Torres 2003] Sanchez-Torres, P.; Visser, J.; Benen, J.A. Identification of amino acid residues critical for catalysis and stability in Aspergillus niger family 1 pectin lyase A (2003), Biochem. J., 370, 331-337.
[Gusakov 2002] Gusakov, A.V.; Markov, A.V.; Grishutin, S.G.; Semenova, M.V.; Kondratyeva, E.G.; Sinitsyn, A.P. Viscometric method for assaying of total endodepolymerase activity of pectinases (2002), Biochemistry (Moscow), 67, 676-682.
[Nguyen 2002] Nguyen, H.A.; Kaneko, J.; Kamio, Y. Temperature-dependent production of carotovoricin Er and pectin lyase in phytopathogenic Erwinia carotovora subsp. carotovora Er (2002), Biosci. Biotechnol. Biochem., 66, 444-447.
[Papi 2003] Papi, R.; Kyriakidis, D. Overexpression of the pectin lyase gene of Pseudomonas marginalis in Escherichia coli and purification of the active enzyme (2003), Biotechnol. Appl. Biochem., 37, 187-194.
[van Alebeek 2002] van Alebeek, G.J.; Christensen, T.M.; Schols, H.A.; Mikkelsen, J.D.; Voragen, A.G. Mode of action of pectin lyase A of Aspergillus niger on differently C(6)-substituted oligogalacturonides (2002), J. Biol. Chem., 277, 25929-25936.
[Kitamoto 2001] Kitamoto, N.; Yoshino-Yasuda, S.; Ohmiya, K.; Tsukagoshi, N. A second pectin lyase gene (pel2) from Aspergillus oryzae KBN616: its sequence analysis and overexpression, and characterization of the gene products (2001), J. Biosci. Bioeng., 91, 378-381.
[Nakagawa 2002] Nakagawa, T.; Yamada, K.; Miyaji, T.; Tomizuka, N. Cold-active pectinolytic activity of psychrophilic-basidiomycetous yeast Cystofilobasidium capitatum strain PPY-1 (2002), J. Biosci. Bioeng., 94, 175-177.
[Sakiyama 2001] Sakiyama, C.C.; Paula, E.M.; Pereira, P.C.; Borges, A.C.; Silva, D.O. Characterization of pectin lyase produced by an endophytic strain isolated from coffee cherries (2001), Lett. Appl. Microbiol., 33, 117-121.
[Kemenova 2000] Kemenova, V.A.; Bravova, G.B.; Sinitsina, O.A.; Demina, N.B.; Bykov, V.A.; Kataeva, N.N. Biochemical properties of a pectinliase enzyme preparation (2000), Pharm. Chem. J., 34, 393-394.
[Martins 2002] Martins, E.S.; Silva, D.; Da Silva, R.; Gomes, E. Solid state production of thermostable pectinases from thermophilic Thermoascus aurantiacus (2002), Process Biochem., 37, 949-954.
[Kashyap 2000] Kashyap, D.R.; Chandra, S.; Kaul, A.; Tewari, R. Production, purification and characterization of pectinase from a Bacillus sp. DT7 (2000), World J. Microbiol. Biotechnol., 16, 277-282.
[Nakagawa 2005] Nakagawa, T.; Nagaoka, T.; Miyaji, T.; Tomizuka, N. A cold-active pectin lyase from the psychrophilic and basidiomycetous yeast Cystofilobasidium capitatum strain PPY-1 (2005), Biotechnol. Appl. Biochem., 42, 193-196.
[Soriano 2005] Soriano, M.; Diaz, P.; Pastor, F.I. Pectinolytic systems of two aerobic sporogenous bacterial strains with high activity on pectin (2005), Curr. Microbiol., 50, 114-118.
[Geralda da Silva 2005] Geralda da Silva, E.; Borges, M.d.F.; Medina, C.; Piccoli, R.H.; Schwan, R.F. Pectinolytic enzymes secreted by yeasts from tropical fruits (2005), FEMS Yeast Res., 5, 859-865.
[Mantovani 2005] Mantovani, C.F.; Geimba, M.P.; Brandelli, A. Enzymatic clarification of fruit juices by fungal pectin lyase (2005), Food Biotechnol., 19, 173-181.
[Yadav 2004] Yadav, S.; Shastri, N.V. Partial purification of an extracellular pectin lyase from a strain of Aspergillus niger (2004), Indian J. Microbiol., 44, 201-204.
[Nakagawa 2004] Nakagawa, T.; Nagaoka, T.; Taniguchi, S.; Miyaji, T.; Tomizuka, N. Isolation and characterization of psychrophilic yeasts producing cold-adapted pectinolytic enzymes (2004), Lett. Appl. Microbiol., 38, 383-387.
[Jayasinghe 2004] Jayasinghe, C.K.; Wijayaratne, S.C.P.; Fernando, T.H.P.S. Characterization of Cell Wall Degrading Enzymes of Thanatephorus cucumeris (2004), Mycopathologia, 157, 73-79.
[Silva 2005] Silva, D.; Tokuioshi, K.; Da Silva Martins, E.; Da Silva, R.; Gomes, E. Production of pectinase by solid-state fermentation with Penicillium viridicatum RFC3 (2005), Proc. Biochem., 40, 2885-2889.
[Semenova 2006] Semenova, M.V.; Sinitsyna, O.A.; Morozova, V.V.; Fedorova, E.A.; Gusakov, A.V.; Okunev, O.N.; Sokolova, L.M.; Koshelev, A.V.; Bubnova, T.V.; Vinetskii, Y.P.; Sinitsyn, A.P. Use of a preparation from fungal pectin lyase in the food industry (2006), Appl. Biochem. Microbiol., 42, 598-602.
[Gummadi 2006a] Gummadi, S.N.; Kumar, D.S. Optimization of chemical and physical parameters affecting the activity of pectin lyase and pectate lyase from Debaryomyces nepalensis: a statistical approach (2006), Biochem. Eng. J., 30, 130-137.
[Sinitsyna 2007] Sinitsyna, O.A.; Fedorova, E.A.; Semenova, M.V.; Gusakov, A.V.; Sokolova, L.M.; Bubnova, T.M.; Okunev, O.N.; Chulkin, A.M.; Vavilova, E.A.; Vinetsky, Y.P.; Sinitsyn, A.P. Isolation and characterization of extracellular pectin lyase from Penicillium canescens (2007), Biokhimiya, 72, 565-571.
[Yadav 2007] Yadav, S.; Shastri, N.V. Purification and properties of an extracellular pectin lyase produced by the strain of Penicillium oxalicum in solid-state fermentation (2007), Indian J. Biochem. Biophys., 44, 247-251.
[Hamdy 2006] Hamdy, H.S. Purification and characterization of the pectin lyase secreted within the macerating fluid of Rhizopus oryzae (Went & Prinsen Geerlings) grown on orange peel (2006), Indian J. Biotechnol., 5, 284-291.
[Cardoso 2007] Cardoso, P.G.; Ribeiro, J.B.; Teixeira, J.A.; de Queiroz, M.V.; de Araujo, E.F. Overexpression of the plg1 gene encoding pectin lyase in Penicillium griseoroseum (2007), J. Ind. Microbiol. Biotechnol., 35, 159-166.
[Adejuwon 2007a] Adejuwon, A.O.; Olutiola, P.O. Pectin lyase activity in culture medium of Lasiodiplodia theobromae (2007), J. Plant Sci., 2, 334-340.
[Adejuwon 2007b] Adejuwon, A.O.; Olutiola, P.O. Pectin lyase activity in culture filtrate of Penicillium species (2007), J. Plant Sci., 2, 347-352.
[Yadav 2008a] Yadav, S.; Yadav, P.K.; Yadav, D.; Yadav, K.D. Purification and characterization of pectin lyase produced by Aspergillus terricola and its application in retting of natural fibers (2008), Appl. Biochem. Biotechnol., 159, 270-283.
[Coulthurst 2008] Coulthurst, S.J.; Palmer, T. A new way out: protein localization on the bacterial cell surface via Tat and a novel Type II secretion system (2008), Mol. Microbiol., 69, 1331-1335.
[Yadav 2008b] Yadav, S.; Yadav, P.K.; Yadav, D.; Yadav, K.D. Purification and characterization of an alkaline pectin lyase from Aspergillus flavus (2008), Process Biochem., 43, 547-552.
[Fawzi 2009] Fawzi, E. Purification and characterization of the pectin lyase and protease produced by Penicillium velutinum grown on Eichhornia crassipes under solid state fermentation (2009), Ann. Microbiol., 59, 755-761.
[Pedrolli 2009] Pedrolli, D.; Carmona, E. Pectin lyase from Aspergillus giganteus: Comparative study of productivity of submerged fermentation on citrus pectin and orange waste (2009), Appl. Biochem. Microbiol., 45, 610-616.
[Yadav 2009a] Yadav, S.; Yadav, P.K.; Yadav, D.; Yadav, K.D. Purification and characterization of pectin lyase secreted by Penicillium citrinum (2009), Biochemistry (Moscow), 74, 800-806.
[Yadav 2009b] Yadav, S.; Yadav, P.; Yadav, D.; Yadav, K. Pectin lyase: A review (2009), Process Biochem., 44, 1-10.
[Wei 2010] Wei, W.; Yang, C.; Luo, J.; Lu, C.; Wu, Y.; Yuan, S. Synergism between cucumber alpha-expansin, fungal endoglucanase and pectin lyase (2010), J. Plant Physiol., 167, 1204-1210.
[Nadaroglu 2010] Nadaroglu, H.; Taskin, E.; Adiguezel, A.; Guelluece, M.; Demir, N. Production of a novel pectin lyase from Bacillus pumilus (P9), purification and characterisation and fruit juice application (2010), Rom. Biotechnol. Lett., 15, 5167-5176.
[Li 2012] Li, Z.; Bai, Z.; Zhang, B.; Li, B.; Jin, B.; Zhang, M.; Lin, F.; Zhang, H. Purification and characterization of alkaline pectin lyase from a newly isolated Bacillus clausii and its application in elicitation of plant disease resistance (2012), Appl. Biochem. Biotechnol., 167, 2241-2256.
[Lara-Marquez 2011] Lara-Marquez, A.; Zavala-Paramo, M.G.; Lopez-Romero, E.; Calderon-Cortes, N.; Lopez-Gomez, R.; Conejo-Saucedo, U.; Cano-Camacho, H. Cloning and characterization of a pectin lyase gene from Colletotrichum lindemuthianum and comparative phylogenetic/structural analyses with genes from phytopathogenic and saprophytic/opportunistic microorganisms (2011), BMC Microbiol., 11, 260.
[Sathiyaraj 2011] Sathiyaraj, G.; Srinivasan, S.; Kim, H.B.; Subramaniyam, S.; Lee, O.R.; Kim, Y.J.; Yang, D.C. Screening and optimization of pectin lyase and polygalacturonase activity from ginseng pathogen Cylindrocarpon destructans (2011), Braz. J. Microbiol., 42, 794-806.
[Amid 2014] Amid, M.; Manap, M.Y.; Zohdi, N. Purification and characterisation of thermo-alkaline pectinase enzyme from Hylocereus polyrhizus (2014), Eur. Food Res. Technol., 239, 21-29.
[Perez-Fuentes 2014] Perez-Fuentes, C.; Cristina Ravanal, M.; Eyzaguirre, J. Heterologous expression of a Penicillium purpurogenum pectin lyase in Pichia pastoris and its characterization (2014), Fungal Biol., 118, 507-515.
[Yadav 2012] Yadav, S.; Dubey, A.K.; Anand, G.; Yadav, D. Characterization of a neutral pectin lyase produced by Oidiodendron echinulatum MTCC 1356 in solid state fermentation (2012), J. Basic Microbiol., 52, 713-720.
[Cao 2012] Cao, J. The pectin lyases in Arabidopsis thaliana: evolution, selection and expression profiles (2012), PLoS ONE, 7, e46944.
[Yadav 2014] Yadav, S.; Dubey, A.K.; Anand, G.; Yadav, D. Purification and characterization of pectin lyase secreted by Aspergillus flavus MTCC 10938 (2014), Prikl. Biokhim. Mikrobiol., 49, 396-401.
[Poturcu 2017] Poturcu, K.; Ozmen, I.; Biyik, H. Characterization of an alkaline thermostable pectin lyase from newly isolated Aspergillus niger _WHAK1 and its application on fruit juice clarification (2017), Arab. J. Sci. Eng., 42, 19-29 .
[Yadav 2017] Yadav, S.; Maurya, S.; Anand, G.; Dwivedi, R.; Yadav, D. Purification and characterization of a highly alkaline pectin lyase from Fusarium lateritum MTCC 8794 (2017), Biologia, 72, 245-251 .
[Bibi 2017] Bibi, F.; Irshad, M.; Anwar, Z.; Bhatti, K.; Raza, A. Improved catalytic functionalities of purified pristine and chitosan-immobilized polygalacturonase, and pectin lyase (2017), Chem. Eng. Res. Des., 128, 146-154 .
[Hadj Sassi 2017] Hadj Sassi, A.; Trigui-Lahiani, H.; Abdeljalil, S.; Gargouri, A. Enhancement of solubility, purification and inclusion-bodies-refolding of an active pectin lyase from Penicillium occitanis expressed in Escherichia coli (2017), Int. J. Biol. Macromol., 95, 256-262 .
[Kumar 2016] Kumar, G.; Suneetha, V. Characterization of pectin lyase and polygalacturonase from novel Bacillus cereus GS-2 isolated from Chittoor and Vellore fruit industrial dump sites by SEM, 16SrRNA sequencing, ion-exchange, SDS and HPLC analysis (2016), J. Pure Appl. Microbiol., 10, 741-749 .
[Xu 2015] Xu, S.X.; Qin, X.; Liu, B.; Zhang, D.Q.; Zhang, W.; Wu, K.; Zhang, Y.H. An acidic pectin lyase from Aspergillus niger with favourable efficiency in fruit juice clarification (2015), Lett. Appl. Microbiol., 60, 181-187 .